# methanethiol S-methyltransferase
EC 2.1.1.334
Class: Transferases > Transferring one-carbon groups > Methyltransferases
Systematic name: S-adenosyl-L-methionine:methanethiol S-methyltransferase
Also called: mddA (gene name)

Reaction:
  S-adenosyl-L-methionine + methanethiol = S-adenosyl-L-homocysteine + dimethyl sulfide

Reactions in KEGG:
  S-Adenosyl-L-methionine + Methanethiol <=> S-Adenosyl-L-homocysteine + Dimethyl sulfide (R11546)

Substrates:
  S-adenosyl-L-methionine; methanethiol

Products:
  S-adenosyl-L-homocysteine; dimethyl sulfide

Pathways:
  Sulfur metabolism (map00920)
  Metabolic pathways (map01100)
  Microbial metabolism in diverse environments (map01120)

Comment:
  The enzyme, found in many bacterial taxa, is involved in a pathway that converts L-methionine to dimethyl sulfide.

Orthologs:
  methanethiol S-methyltransferase (mddA, K21310)

History:
  EC 2.1.1.334 created 2016

References:
  Carrion O et al. A novel pathway producing dimethylsulphide in bacteria is widespread in soil environments. Nat Commun 6:6579 (2015) PMID:25807229
